Relations of Homo sapiens TFAP4 in Comparative Toxicogenomics Database, through Pathway Commons

TFAP4 is affected by 17beta-estradiol [PMID 31614463, 36828454]; FR900359 [PMID 37730182]; N(alpha)-methyl-L-tryptophan [PMID 31054353]; Resveratrol [PMID 23557933]; Tanshinone I [PMID 15849732]; afimoxifene [PMID 21233418]; all-trans-retinoic acid [PMID 23724009, 33167477]; alpha phellandrene [PMID 25075043]; atrazine [PMID 22378314, 31315571]; benzo[a]pyrene [PMID 22316170, 27901495]; bisphenol A [PMID 25181051, 33670352, 36828454]; caffeine [PMID 35688186]; calcitriol [PMID 21592394]; cocaine [PMID 12629581]; coumarin [PMID 35688186]; estrogen [PMID 21233418]; paracetamol [PMID 22230336, 33387578]; potassium chromate [PMID 22714537]; sodium arsenite [PMID 12679051, 17879257, 34032870]; sunitinib [PMID 31533062]; temozolomide [PMID 31758290]; testosterone [PMID 21592394]; trichostatin A [PMID 28542535]; urethane [PMID 28818685]; valproic acid [PMID 29154799].
TFAP4 is affected by zearalenone [PMID 36828454].